One subsystem of  (BioModels MODEL2408040003), a genome-scale metabolic model of an unnamed organism: 11 reactions and 9 genes.

1. glycine cleavage complex, EC 2.1.2.10
   S_Aminomethyldihydrolipoylprotein + 5 6 7 8 Tetrahydrofolate -> Ammonium + Dihydrolipolprotein + 5 10 Methylenetetrahydrofolate  (mitochondria)
   Genes: (LdBPK_363990 and LdBPK_354790) or (LdBPK_364000 and LdBPK_354790)

2. Seine hydroxymethyltransferase, EC 2.1.2.1
   L_Serine + 5 6 7 8 Tetrahydrofolate <-> H2O + Glycine + 5 10 Methylenetetrahydrofolate  (mitochondria)
   Genes: LdBPK_141400

3. tetrahydrofolate aminomethyltransferase, mitochondrial, EC 2.1.2.10
   H2O + 5 10 Methenyltetrahydrofolate -> H + 5_Formyltetrahydrofolate  (mitochondria)
   Genes: (LdBPK_363990 and LdBPK_354790) or (LdBPK_364000 and LdBPK_354790)

4. pteridine reductase and dihydrofolate reductase-thymidylate synthase bifunctional enzyme, EC 1.5.1.33
   H + Nicotinamide adenine dinucleotide phosphate reduced + 7 8 Dihydrofolate <-> 5 6 7 8 Tetrahydrofolate + NADP+  (cytosol)
   Genes: LdBPK_230310 or LdBPK_060890

5. glycine cleavage complex, EC 2.1.2.10
   5 6 7 8 Tetrahydrofolate + S_Aminomethyldihydrolipoylprotein -> 5 10 Methylenetetrahydrofolate + Ammonium + Dihydrolipolprotein  (cytosol)
   Genes: (LdBPK_363990 and LdBPK_354790) or (LdBPK_364000 and LdBPK_354790)

6. 5,10-methylenetetrahydrofolate reductase (FADH2), EC 1.5.1.20
   H + 5 10 Methylenetetrahydrofolate + FADH2 -> 5_Methyltetrahydrofolate + FAD  (cytosol)
   Genes: LdBPK_366670

7. 5,10-methylenetetrahydrofolate reductase (NADP), EC 1.5.1.20
   2 H + 5 10 Methylenetetrahydrofolate + Nicotinamide adenine dinucleotide phosphate reduced -> NADP+ + 5_Methyltetrahydrofolate  (cytosol)
   Genes: LdBPK_366670

8. Serine hydroxymethyltransferase, EC 2.1.2.1
   5 6 7 8 Tetrahydrofolate + L_Serine <-> H2O + 5 10 Methylenetetrahydrofolate + Glycine  (cytosol)
   Genes: LdBPK_282530

9. dihydrofolate reductase-thymidylate synthase bifunctional enzyme, EC 1.5.1.3
   H + Nicotinamide adenine dinucleotide reduced + 7 8 Dihydrofolate <-> 5 6 7 8 Tetrahydrofolate + NAD+  (cytosol)
   Genes: LdBPK_060890

10. tetrahydrofolate aminomethyltransferase, EC 2.1.2.10
   H2O + 5 10 Methenyltetrahydrofolate -> H + 5_Formyltetrahydrofolate  (cytosol)
   Genes: (LdBPK_363990 and LdBPK_354790) or (LdBPK_364000 and LdBPK_354790)

11. 5-Formyltetrahydrofolate cyclo-ligase (ADP-forming), EC 6.3.3.2
   ATP + 5_Formyltetrahydrofolate -> ADP + Phosphate + 5 10 Methenyltetrahydrofolate  (cytosol)
   Genes: LdBPK_231270

Subsystem: *One carbon pool by folate